Ligand: D5261
Type: synthetic organic

Targets:
- neurotrophic receptor tyrosine kinase 1 [NTRK1] (allosteric modulator, inhibition; pIC50 5.5; human; PMID 34871843)